Reaction: 4,4'-Dihydroxybenzophenone <=> 4-Hydroxyphenyl-4-hydroxybenzoate
KEGG reaction R09104

## Equation
4,4'-Dihydroxybenzophenone <=> 4-Hydroxyphenyl-4-hydroxybenzoate

## Compounds
  4,4'-Dihydroxybenzophenone (C14220, C13H10O3)
  4-Hydroxyphenyl-4-hydroxybenzoate (C18216, C13H10O4)

## Substrate-product pairs
  4,4'-Dihydroxybenzophenone / 4-Hydroxyphenyl-4-hydroxybenzoate (RC02648)

## Pathways
  Bisphenol degradation (map00363)
  Microbial metabolism in diverse environments (map01120)

## Enzymes
  (EC 1.14.-.-)

## Comment
  4,4'-dihydroxybenzophenone monooxygenase
